MNXR184050: reaction in the MetaNetX namespace

Reaction: DIACYLGLYCEROL (MNXM1108365) = L-1-PHOSPHATIDYL-GLYCEROL (MNXM730280) + Gro-P-Glc2-DAG (MNXM744199)
Not balanced or not checked.
Compounds:
- DIACYLGLYCEROL (MNXM1108365; seedM:cpd26855), C5H6O5*2, charge 0, SMILES [*]C(=O)OCC(CO)OC([*])=O
- L-1-PHOSPHATIDYL-GLYCEROL (MNXM730280; seedM:cpd27340), C8H12O10P*2, charge -1, SMILES [*]C(=O)OC[C@H](COP(=O)([O-])OC[C@@H](O)CO)OC([*])=O
- Gro-P-Glc2-DAG (MNXM744199; seedM:cpd36269), C20H32O20P*2, charge -1, SMILES [*]C(=O)OC[C@H](CO[C@@H]1O[C@H](CO[C@@H]2O[C@H](COP(=O)([O-])OC[C@H](O)CO)[C@@H](O)[C@H](O)[C@H]2O)[C@@H](O)[C@H](O)[C@H]1O)OC([*])=O
EC numbers: 2.7.8.M4

The same reaction in each source database:
- ModelSEED rxn41430: L-1-PHOSPHATIDYL-GLYCEROL + Gro-P-Glc2-DAG = DIACYLGLYCEROL
